A drug

Properties
* Source: Polygala senega
* Component: Senegin II, (Senegin III | Senegin IV), (Methyl salicylate | Fatty oil)

Efficacy
* Expectorant

Name of this drug: Senega syrup (JP19)
KEGG drug D04326

Classification
* Anatomical Therapeutic Chemical (ATC) classification > R RESPIRATORY SYSTEM > R05 COUGH AND COLD PREPARATIONS > R05C EXPECTORANTS, EXCL. COMBINATIONS WITH COUGH SUPPRESSANTS > R05CA Expectorants > R05CA06 Senega
* Therapeutic category of drugs in Japan > 2  Agents affecting individual organs > 22  Respiratory organ agents > 223  Expectorants > 2231  Phytochemical agents
* Crude drugs > Dicot plants: rosids > Polygalaceae (milkwort family)
* Drugs listed in the Japanese Pharmacopoeia > Crude drugs

Comment
* Major component: Senegin
* Therapeutic category: 2231
* ATC code: R05CA06
* Chemical structure group: DG01067
* Product (DG01067): D06747<JP> D04326<JP>

Cross-references
* PubChem: 17398054
